One subsystem of iJN678, a genome-scale metabolic model of Synechocystis sp. PCC 6803: 11 reactions and 10 genes.

1. ATP phosphoribosyltransferase, EC 2.4.2.17
   ATP + 5-Phospho-alpha-D-ribose 1-diphosphate => Diphosphate + 1-(5-Phosphoribosyl)-ATP  (cytosol)
   Genes: hisG

2. Phosphoribosyl-ATP pyrophosphatase, EC 3.6.1.31
   H2O + 1-(5-Phosphoribosyl)-ATP => H+ + Diphosphate + 1-(5-Phosphoribosyl)-AMP  (cytosol)
   Genes: hisI

3. Phosphoribosyl-AMP cyclohydrolase, EC 3.5.4.19
   H2O + 1-(5-Phosphoribosyl)-AMP => 1-(5-Phosphoribosyl)-5-[(5-phosphoribosylamino)methylideneamino]imidazole-4-carboxamide  (cytosol)
   Genes: hisI

4. 1-(5-phosphoribosyl)-5-[(5-phosphoribosylamino)methylideneamino)imidazole-4-carboxamide isomerase, EC 5.3.1.16
   1-(5-Phosphoribosyl)-5-[(5-phosphoribosylamino)methylideneamino]imidazole-4-carboxamide => 5-[(5-phospho-1-deoxyribulos-1-ylamino)methylideneamino]-1-(5-phosphoribosyl)imidazole-4-carboxamide  (cytosol)
   Genes: hisA

5. Imidazole-glycerol-3-phosphate synthase, EC 4.1.3.-, 2.4.2.-
   L-Glutamine + 5-[(5-phospho-1-deoxyribulos-1-ylamino)methylideneamino]-1-(5-phosphoribosyl)imidazole-4-carboxamide => 5-Amino-1-(5-Phospho-D-ribosyl)imidazole-4-carboxamide + D-erythro-1-(Imidazol-4-yl)glycerol 3-phosphate + L-Glutamate + H+  (cytosol)
   Genes: hisF or hisH

6. Imidazoleglycerol-phosphate dehydratase, EC 4.2.1.19
   D-erythro-1-(Imidazol-4-yl)glycerol 3-phosphate => H2O + 3-(Imidazol-4-yl)-2-oxopropyl phosphate  (cytosol)
   Genes: hisB

7. Histidinol-phosphate transaminase, EC 2.6.1.9
   L-Glutamate + 3-(Imidazol-4-yl)-2-oxopropyl phosphate => 2-Oxoglutarate + L-Histidinol phosphate  (cytosol)
   Genes: hisC or hisC

8. Histidinol-phosphatase, EC 3.1.3.15
   H2O + L-Histidinol phosphate => L-Histidinol + Phosphate  (cytosol)

9. Histidinol dehydrogenase, EC 1.1.1.23
   H2O + L-Histidinol + 2 NAD+ => 3 H+ + L-Histidine + 2 NADH  (cytosol)
   Genes: hisD or hisD

10. Histidyl-tRNA synthetase, EC 6.1.1.21
   ATP + L-Histidine + TRNA(His) => AMP + L-Histidyl-tRNA(His) + Diphosphate  (cytosol)
   Genes: hisS

11. Imidazole acetaldeyde dehydrogenase, EC 1.2.1.3
   H2O + Imidazole-4-acetaldehyde + NAD+ => 2 H+ + Imidazole-4-acetate + NADH  (cytosol)
   Genes: slr0091

Subsystem: Histidine metabolism